Operon: ves
Organism: Escherichia coli K-12 MG1655
Source: RegulonDB 14.5
Location: 1824362-1824937, reverse strand
Promoter sequences: the transcription start is the capital letter

Genes in order:
1. ves (b1742): HutD family protein Ves

Transcription units:
- ves, from promoter vesp (sigma28), start -47 from ves, sequence agttgtaaaaaaagcctgatcaccactaacgtaaatcacccgagttgccgataaccatccAcggttacctgaacgataaca. Unrated evidence, PMID 11873911.
